‘Hybrid’ Radiotherapy Regimen Designed for Immunomodulation: Combining High-Dose Radiotherapy with Low-Dose Radiotherapy
A ‘Hybrid’ Radiotherapy Regimen Designed for Immunomodulation: Combining High-Dose Radiotherapy with Low-Dose Radiotherapy. Hongshan Ji, et al. Cancers (Basel). 2022 Jul;14(14):3505. PMC9319172, F1

A hypothesis-based immune response model. In the course of tumor growth, the tumor microenvironment (TME) accumulates high concentrations of immune-suppressive cytokines/growth factors, such as transforming growth factor beta (TGFβ) and vascular endothelial growth factor. Under their action, immunosuppressive cells (black cells), regulatory T-cells, and myeloid cells, will prevail in the tumor environment. Dentric cells (DCs) become tolerogenic and immune effector cells cannot infiltrate the tumor (1). After high-dose irradiation (2), many immune pathways are activated. Firstly, high-dose radiotherapy (HDRT) will cause tumor cell necrosis and the release of tumor cell debris, which can be taken up by antigen-presenting cells (APCs). Secondly, HDRT causes dsDNA release, triggering the cGAS-STING-IFN-1 pathway. In addition, HDRT upregulates cell surface molecules such as MHC-1/Fas/NKG2D. Activated APCs then migrate to the lymph nodes, where they educate and prime cytotoxic T-cells (3). Cytotoxic T-cells will enter the bloodstream (4) to reach primary and distant tumor sites and kill tumor cells. However, these effector immune cells might not be able to enter primary or distant tumor stroma because of immune-suppressive barriers that are formed naturally or after HDRT. Low-dose radiotherapy (LDRT) enhances immune cells infiltration and diminishes immune-suppressive cells and cytokines, acting in a similar way to an immune-modulator (5). LDRT can be applied to the local tumor which has received HDRT or other tumor lesions, which remains to be explored by more studies. After LDRT, the activated immune cells successfully enter the primary and distant tumor issue, eradicating tumor cells, and causing abscopal effect (6). The crucial timing of LDRT needs to be explored by future studies in order to avoid effector immune cell depletion.

Automatic matches of the figure's words to Mus musculus gene names (unchecked): Tme, Fas, Cgas
